Variant: EDNRB mutation
KEGG variant 1910v1, Homo sapiens
Type: Loss of function
Gene: EDNRB  endothelin receptor type B isoform 1 precursor

[Variations]
mutations; OmimVar: 131244

[Networks]
Hormone/cytokine signaling (nt06325)

[Diseases]
Waardenburg syndrome (H00759)
ABCD syndrome (H00823)
Hirschsprung disease (H00910)

[References]
Edery P et al. Mutation of the endothelin-3 gene in the Waardenburg-Hirschsprung disease (Shah-Waardenburg syndrome). Nat Genet 12:442-4 (1996) PMID:8630502
Puffenberger EG et al. A missense mutation of the endothelin-B receptor gene in multigenic Hirschsprung's disease. Cell 79:1257-66 (1994) PMID:8001158
Verheij JB et al. ABCD syndrome is caused by a homozygous mutation in the EDNRB gene. Am J Med Genet 108:223-5 (2002) doi:10.1002/ajmg.10172
